Glycerolipid metabolism and Glycerophospholipid metabolism in Kluyveromyces lactis NRRL Y-1140
Subsystem of OptFlux repository model iOD907, a genome-scale metabolic model of Kluyveromyces lactis NRRL Y-1140. It holds 3 reactions and 6 genes.

- C00040 Acyl-CoA + C00093_sn-Glycerol 3-phosphate_C3H9O6P → C00010 CoA + C00681_1-Acyl-sn-glycerol 3-phosphate_C4H8O7PR in the cytoplasmic. R00851 C3 (sn-Glycerol3-phosphate+Acyl-CoA=>1-Acyl-sn-glycerol3-phosphate+CoA) (EC 2.3.1.15), encoded by GPT2_KLULA_KLLA0F16104g or SCT1_KLULA_KLLA0B10538g.
- C00681_1-Acyl-sn-glycerol 3-phosphate_C4H8O7PR + C00040 Acyl-CoA → C00010 CoA + C00416 Phosphatidate in the cytoplasmic. R02241 C3 (1-Acyl-sn-glycerol3-phosphate+Acyl-CoA=>Phosphatidate+CoA) (EC 2.3.1.51), encoded by ALE1_KLULA_KLLA0F20163g or SLC1_KLULA_KLLA0E01233g or TGL4_KLULA_KLLA0A07557g.
- C00001 H2O + C00416 Phosphatidate → C00641 1,2-Diacyl-sn-glycerol + C00009 Orthophosphate in the cytoplasmic. R02239 C3 (Phosphatidate+H2O=>1,2-Diacyl-sn-glycerol+Orthophosphate) (EC 3.1.3.4, 3.1.3.81), encoded by DPP1_KLULA_KLLA0C10835g.